Gpt (MGI:MGI:95802)
GO-CAM causal activity model. Organism: Mus musculus.

Other statements:
- Gpt (located in extracellular region) [PMID 19050265]